Curated chemical-gene interactions, Comparative Toxicogenomics Database
Organism: Uraba lugens

Effects on cell and tissue processes:
- [the compound results in increased sensory perception of chemical stimulus] which results in increased positive regulation of neuronal action potential, in Sensilla, Olfactory Receptor Neurons (PMID 25937382)
- the compound results in increased sensory perception of chemical stimulus, in Sensilla, Olfactory Receptor Neurons (PMID 25937382)

Compound: alpha-terpineol (MeSH C016775)
